Kinetic measurements of one enzymatic reaction
Bacillus gibsonii: triacylglycerol lipase (EC 3.1.1.3). Source: Kinetic and thermodynamic characterization of novel alkaline lipase from halotolerant Bacillus gibsonii (PMID 33625538).
  - forward direction; rate law Michaelis-Menten; pH 8, 10 °C; kcat 3.94 s^-1, Km(p-Nitrophenyl palmitate) 0.00077 M, Vmax 0.001253 katal l^-1, kcat/Km(p-Nitrophenyl palmitate) 5117 M^-1 s^-1, concentration(p-Nitrophenyl palmitate) 0.0001 to 0.0015 M
  - forward direction; rate law Michaelis-Menten; pH 8, 30 °C; kcat 6.066 s^-1, Km(p-Nitrophenyl palmitate) 0.00065 M, Vmax 0.002008 katal l^-1, concentration(p-Nitrophenyl palmitate) 0.0001 to 0.0015 M, kcat/Km(p-Nitrophenyl palmitate) 9333 M^-1 s^-1
  - forward direction; rate law Michaelis-Menten; pH 8, 60 °C; concentration(p-Nitrophenyl palmitate) 0.0001 to 0.0015 M, Km(p-Nitrophenyl palmitate) 0.00053 M, Vmax 0.002645 katal l^-1, kcat 8.066 s^-1, kcat/Km(p-Nitrophenyl palmitate) 1.522e+04 M^-1 s^-1
Bacillus subtilis: triacylglycerol lipase (EC 3.1.1.3), estA (P37957). Source: Biocatalytic production of enantiopure cyclohexane-trans-1,2-diol using extracellular lipases from Bacillus subtilis (PMID 16586103).
  - forward direction; recombinant; pH 8, 37 °C; specific enz. activity 0.00175 ± 0.0001667 mol s^-1 g^-1, Km(p-Nitrophenyl palmitate) 0.0001 M
Bacillus subtilis: triacylglycerol lipase (EC 3.1.1.3), estB (Q79F14). Source: Biocatalytic production of enantiopure cyclohexane-trans-1,2-diol using extracellular lipases from Bacillus subtilis (PMID 16586103).
  - forward direction; recombinant; pH 8, 37 °C; Km(p-Nitrophenyl palmitate) 0.0002 M, specific enz. activity 0.0027 ± 0.00025 mol s^-1 g^-1
Streptomyces sp.: sterol esterase (EC 3.1.1.13), che (Q2AAT6). Source: Novel cholesterol esterase secreted by Streptomyces persists during aqueous long-term storage (PMID 16503286).
  - forward direction; pH 7, 37 °C; kcat/Km(p-Nitrophenyl palmitate) 1400 M^-1 s^-1, Km(p-Nitrophenyl palmitate) 0.0021 M, concentration(p-Nitrophenyl palmitate) 0 to 0.001 M, kcat 2.9 s^-1

Reaction: H2O + p-Nitrophenyl palmitate <-> Palmitate + p-Nitrophenol (SABIO-RK)